Ligand: kirre
Organism: Drosophila melanogaster

Receptors in cell-cell communication lists:
- kirre: listed by FlyPhoneDB2; other; high rank; annotation
- sns: listed by FlyPhoneDB2; Nephrin signaling pathway; high rank; annotation